Organism: Mannheimia succiniciproducens (strain KCTC 0769BP / MBEL55E)

Member: Phosphate acyltransferase, gene plsX (MS1870), UniProt Q65RD3, EC 2.3.1.274
  a fatty acyl-[ACP] + phosphate = an acyl phosphate + holo-[ACP] [RHEA:42292]
  Location: Cytoplasm
  Function: Catalyzes the reversible formation of acyl-phosphate (acyl-PO(4)) from acyl-[acyl-carrier-protein] (acyl-ACP). This enzyme utilizes acyl-ACP as fatty acyl donor, but not acyl-CoA.
  Evidence for the pathway: by sequence model
Member: Glycerol-3-phosphate acyltransferase, gene plsY (MS1823), UniProt Q65RI0, EC 2.3.1.275
  an acyl phosphate + sn-glycerol 3-phosphate = a 1-acyl-sn-glycero-3-phosphate + phosphate [RHEA:34075]
  Location: Cell inner membrane; Multi-pass membrane protein
  Function: Catalyzes the transfer of an acyl group from acyl-phosphate (acyl-PO(4)) to glycerol-3-phosphate (G3P) to form lysophosphatidic acid (LPA). This enzyme utilizes acyl-phosphate as fatty acyl donor, but not acyl-CoA or acyl-ACP.
  Evidence for the pathway: by sequence model

Pathway: phospholipid metabolism (lipid metabolism) in Mannheimia succiniciproducens (strain KCTC 0769BP / MBEL55E).
